Possible Homo sapiens genes, matched automatically to the figure's text: IRAK1, TLR4, TNF

Caption: Schematic illustration of the potential protective effect of PF on the progression of SLE. PF ameliorates the inflammatory activity caused by diseases through the IRAK1/IKKα/β/NF-κB signaling pathway in the process of SLE.
Paper: Paeoniflorin Inhibits LPS-Induced Activation of Splenic CD4+ T Lymphocytes and Relieves Pathological Symptoms in MRL/lpr Mice by Suppressing IRAK1 Signaling. Lina Ji, et al. Evid Based Complement Alternat Med. 2022;2022:5161890. PMC9711961, F8
Pathway figure: Paeoniflorin Inhibits LPS-Induced Activation of Splenic CD4+ T Lymphocytes and Relieves Pathological Symptoms in MRL/lpr Mice by Suppressing IRAK1 Signaling
